Pathway: malonyl-CoA biosynthesis
Organism: Cryptomeria japonica (Japanese cedar) (Cupressus japonica)

Class: Lipid metabolism

Sub-pathway: malonyl-CoA from acetyl-CoA
Step 1 of 1: Acetyl-coenzyme A carboxylase carboxyl transferase subunit beta, chloroplastic, gene accD, UniProt B1VKF0, EC 2.1.3.15
  N(6)-carboxybiotinyl-L-lysyl-[protein] + acetyl-CoA = N(6)-biotinyl-L-lysyl-[protein] + malonyl-CoA [RHEA:54728]
  Cofactors: Zn(2+)
  Location: Plastid, chloroplast stroma
  Evidence for the pathway: by sequence model
